MIR670 (Homo sapiens): relations recorded in Comparative Toxicogenomics Database

MIR670 is affected by benzo[a]pyrene [PMID 27901495]; chromium(6+) [PMID 35101437].